N1x-N1y:*-C5a:C1x+C1x-C1x+C1x
KEGG reaction class RC01045 (atom-type changes at the reaction centre, the different atoms and the matched atoms)

Substrate-product pairs
- Piperidine / Piperine

Reactions
- (E,E)-Piperoyl-CoA + Piperidine <=> CoA + Piperine (R03994)

Pathways
- Tropane, piperidine and pyridine alkaloid biosynthesis (rn00960)

Orthologs
- piperidine N-piperoyltransferase [EC:2.3.1.145] (K28805)
